Relations of Homo sapiens MVD in Recon X, through Pathway Commons
The pairs below are inferred automatically from reactions and complexes. Any citations are for those, not for the pair itself.

MVD catalyses a step that follows the step catalysed by PMVK [PMID 6833883, 8188698, 8626466, 11111079, 14729858, 16519518 and 4 more].
MVD catalyses a step that precedes the step catalysed by FDPS [PMID 7295734, 8188698, 8626466, 9741684, 10026212, 16684881 and 2 more]; GGPS1 [PMID 6833883, 8626466, 9741684, 10026212, 16684881, 16698791 and 6 more]; IDI1 [PMID 8188698, 8626466, 8806705, 11111079, 18823933]; IDI2 [PMID 8188698, 8626466, 8806705, 11111079, 17202134, 18823933].
MVD controls consumption of (R)-5-diphosphomevalonic acid [PMID 6833883, 8188698, 8626466, 17015489, 18216769].
MVD controls production of isopentenyl diphosphate(3-) [PMID 6833883, 8188698, 8626466, 17015489, 18216769, 18823933].